SRSF11 (serine/arginine-rich splicing factor 11)
Signalling relations curated in SPIKE. Organism: Homo sapiens.

Member of: Spliceosomal A Complex (complex); Ligated exon containing complex (complex); 3' end cleaved, ligated exon containing complex (complex); Spliceosomal active C complex with lariat containi (complex)
Interacts with: PUF60 (IP) [PMID 17353931]; YWHAG (Y2H) [PMID 17145710]; RNPS1 (Y2H) [PMID 17145710]; SRSF2 (IP) [PMID 16713569]; U2AF2 (IP) [PMID 16713569]